MRPL4 (mitochondrial ribosomal protein L4)
Signalling relations curated in SPIKE. Organism: Homo sapiens.

- Interacts with: EIF2B1 (IP) [PMID 16169070]; KRTAP4-12 (IP) [PMID 16189514, 16713569]; DDX24 (IP) [PMID 16169070]